Reaction: UDP + Keratan sulfate II biosynthesis, precursor 2 = UDP-alpha-D-galactose + Keratan sulfate II biosynthesis, precursor 1
Not balanced or not checked.
Compounds:
- UDP (MNXM1102128; chebi:58223), C9H11N2O12P2, charge -3, SMILES O=C1C=CN([C@@H]2O[C@H](COP(=O)([O-])OP(=O)([O-])[O-])[C@@H](O)[C@H]2O)C(=O)N1
- Keratan sulfate II biosynthesis, precursor 2 (MNXM12011; biggM:ksii_core2_pre2)
- UDP-alpha-D-galactose (MNXM1104754; chebi:66914), C15H22N2O17P2, charge -2, SMILES O=C1C=CN([C@@H]2O[C@H](COP(=O)([O-])OP(=O)([O-])O[C@H]3O[C@H](CO)[C@H](O)[C@H](O)[C@H]3O)[C@@H](O)[C@H]2O)C(=O)N1
- Keratan sulfate II biosynthesis, precursor 1 (MNXM12007; biggM:ksii_core2_pre1)

The same reaction in each source database:
- BiGG: H+ + Keratan sulfate II biosynthesis, precursor 2 + UDP C9H11N2O12P2 = UDPgalactose + Keratan sulfate II biosynthesis, precursor 1

Names: Beta-N-acetylglucosaminylglycopeptide beta-1,4-galactosyltransferase, Golgi

Source identifiers: BiGG G14T2g
MetaNetX MNXR99814
